Curated chemical-gene interactions, Comparative Toxicogenomics Database
Organism: organism not stated

The compound results in decreased activity of protein:
- ESR1 (PMID 21278053)

Interactions in context:
- the compound binds to and results in decreased activity of ESR1 protein (PMID 22982565)

Compound: 1,3-bis(4-hydroxyphenyl)-4-methyl-5-(4-(2-piperidinylethoxy)phenol)-1H-pyrazole (MeSH C524478)
